Curated chemical-gene interactions, Comparative Toxicogenomics Database (part 6 of 8)
Organism: Bos taurus

- [CYP1A1 protein affects the susceptibility to the compound] which affects the expression of RASAL2 mRNA (PMID 38834875)
- [CYP1A1 protein affects the susceptibility to the compound] which affects the expression of RASGRF2 mRNA (PMID 38834875)
- [CYP1A1 protein affects the susceptibility to the compound] which affects the expression of RASGRP2 mRNA (PMID 38834875)
- [CYP1A1 protein affects the susceptibility to the compound] which affects the expression of RASSF8 mRNA (PMID 38834875)
- [CYP1A1 protein affects the susceptibility to the compound] which affects the expression of RASSF9 mRNA (PMID 38834875)
- [CYP1A1 protein affects the susceptibility to the compound] which affects the expression of RBBP5 mRNA (PMID 38834875)
- [CYP1A1 protein affects the susceptibility to the compound] which affects the expression of RBBP8 mRNA (PMID 38834875)
- [CYP1A1 protein affects the susceptibility to the compound] which affects the expression of RBM18 mRNA (PMID 38834875)
- [CYP1A1 protein affects the susceptibility to the compound] which affects the expression of RBM27 mRNA (PMID 38834875)
- [CYP1A1 protein affects the susceptibility to the compound] which affects the expression of RBM28 mRNA (PMID 38834875)
- [CYP1A1 protein affects the susceptibility to the compound] which affects the expression of RBM34 mRNA (PMID 38834875)
- [CYP1A1 protein affects the susceptibility to the compound] which affects the expression of RBP4 mRNA (PMID 38834875)
- [CYP1A1 protein affects the susceptibility to the compound] which affects the expression of RBPJ mRNA (PMID 38834875)
- [CYP1A1 protein affects the susceptibility to the compound] which affects the expression of RC3H1 mRNA (PMID 38834875)
- [CYP1A1 protein affects the susceptibility to the compound] which affects the expression of RC3H2 mRNA (PMID 38834875)
- [CYP1A1 protein affects the susceptibility to the compound] which affects the expression of RCAN1 mRNA (PMID 38834875)
- [CYP1A1 protein affects the susceptibility to the compound] which affects the expression of RCOR1 mRNA (PMID 38834875)
- [CYP1A1 protein affects the susceptibility to the compound] which affects the expression of REC114 mRNA (PMID 38834875)
- [CYP1A1 protein affects the susceptibility to the compound] which affects the expression of REEP3 mRNA (PMID 38834875)
- [CYP1A1 protein affects the susceptibility to the compound] which affects the expression of RERE mRNA (PMID 38834875)
- [CYP1A1 protein affects the susceptibility to the compound] which affects the expression of RESTB mRNA (PMID 38834875)
- [CYP1A1 protein affects the susceptibility to the compound] which affects the expression of RFC1 mRNA (PMID 38834875)
- [CYP1A1 protein affects the susceptibility to the compound] which affects the expression of RFXANK mRNA (PMID 38834875)
- [CYP1A1 protein affects the susceptibility to the compound] which affects the expression of RHOBTB1 mRNA (PMID 38834875)
- [CYP1A1 protein affects the susceptibility to the compound] which affects the expression of RHOBTB3 mRNA (PMID 38834875)
- [CYP1A1 protein affects the susceptibility to the compound] which affects the expression of RIC1 mRNA (PMID 38834875)
- [CYP1A1 protein affects the susceptibility to the compound] which affects the expression of RIF1 mRNA (PMID 38834875)
- [CYP1A1 protein affects the susceptibility to the compound] which affects the expression of RIGI mRNA (PMID 38834875)
- [CYP1A1 protein affects the susceptibility to the compound] which affects the expression of RIMOC1 mRNA (PMID 38834875)
- [CYP1A1 protein affects the susceptibility to the compound] which affects the expression of RIOK1 mRNA (PMID 38834875)
- [CYP1A1 protein affects the susceptibility to the compound] which affects the expression of RNASEH2A mRNA (PMID 38834875)
- [CYP1A1 protein affects the susceptibility to the compound] which affects the expression of RNF168 mRNA (PMID 38834875)
- [CYP1A1 protein affects the susceptibility to the compound] which affects the expression of RNF213 mRNA (PMID 38834875)
- [CYP1A1 protein affects the susceptibility to the compound] which affects the expression of RNF24 mRNA (PMID 38834875)
- [CYP1A1 protein affects the susceptibility to the compound] which affects the expression of RNF8 mRNA (PMID 38834875)
- [CYP1A1 protein affects the susceptibility to the compound] which affects the expression of ROBO3 mRNA (PMID 38834875)
- [CYP1A1 protein affects the susceptibility to the compound] which affects the expression of ROCK2 mRNA (PMID 38834875)
- [CYP1A1 protein affects the susceptibility to the compound] which affects the expression of RPAP3 mRNA (PMID 38834875)
- [CYP1A1 protein affects the susceptibility to the compound] which affects the expression of RPE mRNA (PMID 38834875)
- [CYP1A1 protein affects the susceptibility to the compound] which affects the expression of RPF2 mRNA (PMID 38834875)
- [CYP1A1 protein affects the susceptibility to the compound] which affects the expression of RPRM mRNA (PMID 38834875)
- [CYP1A1 protein affects the susceptibility to the compound] which affects the expression of RPS27L mRNA (PMID 38834875)
- [CYP1A1 protein affects the susceptibility to the compound] which affects the expression of RPS6KB1 mRNA (PMID 38834875)
- [CYP1A1 protein affects the susceptibility to the compound] which affects the expression of RPS6KB2 mRNA (PMID 38834875)
- [CYP1A1 protein affects the susceptibility to the compound] which affects the expression of RRAGC mRNA (PMID 38834875)
- [CYP1A1 protein affects the susceptibility to the compound] which affects the expression of RRP8 mRNA (PMID 38834875)
- [CYP1A1 protein affects the susceptibility to the compound] which affects the expression of RSF1 mRNA (PMID 38834875)
- [CYP1A1 protein affects the susceptibility to the compound] which affects the expression of RSPO1 mRNA (PMID 38834875)
- [CYP1A1 protein affects the susceptibility to the compound] which affects the expression of RSPRY1 mRNA (PMID 38834875)
- [CYP1A1 protein affects the susceptibility to the compound] which affects the expression of RSRC2 mRNA (PMID 38834875)
- [CYP1A1 protein affects the susceptibility to the compound] which affects the expression of RTF2 mRNA (PMID 38834875)
- [CYP1A1 protein affects the susceptibility to the compound] which affects the expression of RTN4IP1 mRNA (PMID 38834875)
- [CYP1A1 protein affects the susceptibility to the compound] which affects the expression of RUFY1 mRNA (PMID 38834875)
- [CYP1A1 protein affects the susceptibility to the compound] which affects the expression of RUFY2 mRNA (PMID 38834875)
- [CYP1A1 protein affects the susceptibility to the compound] which affects the expression of RUNX1 mRNA (PMID 38834875)
- [CYP1A1 protein affects the susceptibility to the compound] which affects the expression of RUNX2 mRNA (PMID 38834875)
- [CYP1A1 protein affects the susceptibility to the compound] which affects the expression of RWDD4 mRNA (PMID 38834875)
- [CYP1A1 protein affects the susceptibility to the compound] which affects the expression of RXRA mRNA (PMID 38834875)
- [CYP1A1 protein affects the susceptibility to the compound] which affects the expression of RXYLT1 mRNA (PMID 38834875)
- [CYP1A1 protein affects the susceptibility to the compound] which affects the expression of RYBP mRNA (PMID 38834875)
- [CYP1A1 protein affects the susceptibility to the compound] which affects the expression of S100A1 mRNA (PMID 38834875)
- [CYP1A1 protein affects the susceptibility to the compound] which affects the expression of S100A4 mRNA (PMID 38834875)
- [CYP1A1 protein affects the susceptibility to the compound] which affects the expression of S100A5 mRNA (PMID 38834875)
- [CYP1A1 protein affects the susceptibility to the compound] which affects the expression of S1PR1 mRNA (PMID 38834875)
- [CYP1A1 protein affects the susceptibility to the compound] which affects the expression of SACS mRNA (PMID 38834875)
- [CYP1A1 protein affects the susceptibility to the compound] which affects the expression of SAFB2 mRNA (PMID 38834875)
- [CYP1A1 protein affects the susceptibility to the compound] which affects the expression of SAMD9 mRNA (PMID 38834875)
- [CYP1A1 protein affects the susceptibility to the compound] which affects the expression of SAMHD1 mRNA (PMID 38834875)
- [CYP1A1 protein affects the susceptibility to the compound] which affects the expression of SARDH mRNA (PMID 38834875)
- [CYP1A1 protein affects the susceptibility to the compound] which affects the expression of SARS1 mRNA (PMID 38834875)
- [CYP1A1 protein affects the susceptibility to the compound] which affects the expression of SASS6 mRNA (PMID 38834875)
- [CYP1A1 protein affects the susceptibility to the compound] which affects the expression of SBNO1 mRNA (PMID 38834875)
- [CYP1A1 protein affects the susceptibility to the compound] which affects the expression of SCAF4 mRNA (PMID 38834875)
- [CYP1A1 protein affects the susceptibility to the compound] which affects the expression of SCAMP1 mRNA (PMID 38834875)
- [CYP1A1 protein affects the susceptibility to the compound] which affects the expression of SCAMP3 mRNA (PMID 38834875)
- [CYP1A1 protein affects the susceptibility to the compound] which affects the expression of SCARNA2 mRNA (PMID 38834875)
- [CYP1A1 protein affects the susceptibility to the compound] which affects the expression of SCLT1 mRNA (PMID 38834875)
- [CYP1A1 protein affects the susceptibility to the compound] which affects the expression of SCN4B mRNA (PMID 38834875)
- [CYP1A1 protein affects the susceptibility to the compound] which affects the expression of SCNN1B mRNA (PMID 38834875)
- [CYP1A1 protein affects the susceptibility to the compound] which affects the expression of SCYL2 mRNA (PMID 38834875)
- [CYP1A1 protein affects the susceptibility to the compound] which affects the expression of SDAD1 mRNA (PMID 38834875)
- [CYP1A1 protein affects the susceptibility to the compound] which affects the expression of SEC23IP mRNA (PMID 38834875)
- [CYP1A1 protein affects the susceptibility to the compound] which affects the expression of SEC24B mRNA (PMID 38834875)
- [CYP1A1 protein affects the susceptibility to the compound] which affects the expression of SEC31B mRNA (PMID 38834875)
- [CYP1A1 protein affects the susceptibility to the compound] which affects the expression of SECISBP2L mRNA (PMID 38834875)
- [CYP1A1 protein affects the susceptibility to the compound] which affects the expression of SECISBP2 mRNA (PMID 38834875)
- [CYP1A1 protein affects the susceptibility to the compound] which affects the expression of SEMA3A mRNA (PMID 38834875)
- [CYP1A1 protein affects the susceptibility to the compound] which affects the expression of SEMA3C mRNA (PMID 38834875)
- [CYP1A1 protein affects the susceptibility to the compound] which affects the expression of SEMA3E mRNA (PMID 38834875)
- [CYP1A1 protein affects the susceptibility to the compound] which affects the expression of SENP1 mRNA (PMID 38834875)
- [CYP1A1 protein affects the susceptibility to the compound] which affects the expression of SENP2 mRNA (PMID 38834875)
- [CYP1A1 protein affects the susceptibility to the compound] which affects the expression of SENP5 mRNA (PMID 38834875)
- [CYP1A1 protein affects the susceptibility to the compound] which affects the expression of SEPTIN11 mRNA (PMID 38834875)
- [CYP1A1 protein affects the susceptibility to the compound] which affects the expression of SEPTIN4 mRNA (PMID 38834875)
- [CYP1A1 protein affects the susceptibility to the compound] which affects the expression of SEPTIN5 mRNA (PMID 38834875)
- [CYP1A1 protein affects the susceptibility to the compound] which affects the expression of SERBP1 mRNA (PMID 38834875)
- [CYP1A1 protein affects the susceptibility to the compound] which affects the expression of SERGEF mRNA (PMID 38834875)
- [CYP1A1 protein affects the susceptibility to the compound] which affects the expression of SERPINB2 mRNA (PMID 38834875)
- [CYP1A1 protein affects the susceptibility to the compound] which affects the expression of SERPING1 mRNA (PMID 38834875)
- [CYP1A1 protein affects the susceptibility to the compound] which affects the expression of SERTAD2 mRNA (PMID 38834875)
- [CYP1A1 protein affects the susceptibility to the compound] which affects the expression of SERTAD4 mRNA (PMID 38834875)
- [CYP1A1 protein affects the susceptibility to the compound] which affects the expression of SETD2 mRNA (PMID 38834875)
- [CYP1A1 protein affects the susceptibility to the compound] which affects the expression of SETD5 mRNA (PMID 38834875)
- [CYP1A1 protein affects the susceptibility to the compound] which affects the expression of SETD7 mRNA (PMID 38834875)
- [CYP1A1 protein affects the susceptibility to the compound] which affects the expression of SETDB2 mRNA (PMID 38834875)
- [CYP1A1 protein affects the susceptibility to the compound] which affects the expression of SETX mRNA (PMID 38834875)
- [CYP1A1 protein affects the susceptibility to the compound] which affects the expression of SFI1 mRNA (PMID 38834875)
- [CYP1A1 protein affects the susceptibility to the compound] which affects the expression of SFN mRNA (PMID 38834875)
- [CYP1A1 protein affects the susceptibility to the compound] which affects the expression of SFR1 mRNA (PMID 38834875)
- [CYP1A1 protein affects the susceptibility to the compound] which affects the expression of SGMS2 mRNA (PMID 38834875)
- [CYP1A1 protein affects the susceptibility to the compound] which affects the expression of SGO2 mRNA (PMID 38834875)
- [CYP1A1 protein affects the susceptibility to the compound] which affects the expression of SH2B2 mRNA (PMID 38834875)
- [CYP1A1 protein affects the susceptibility to the compound] which affects the expression of SH2D3C mRNA (PMID 38834875)
- [CYP1A1 protein affects the susceptibility to the compound] which affects the expression of SH3BP1 mRNA (PMID 38834875)
- [CYP1A1 protein affects the susceptibility to the compound] which affects the expression of SH3GL3 mRNA (PMID 38834875)
- [CYP1A1 protein affects the susceptibility to the compound] which affects the expression of SH3RF3 mRNA (PMID 38834875)
- [CYP1A1 protein affects the susceptibility to the compound] which affects the expression of SHB mRNA (PMID 38834875)
- [CYP1A1 protein affects the susceptibility to the compound] which affects the expression of SHKBP1 mRNA (PMID 38834875)
- [CYP1A1 protein affects the susceptibility to the compound] which affects the expression of SHOX2 mRNA (PMID 38834875)
- [CYP1A1 protein affects the susceptibility to the compound] which affects the expression of SHROOM1 mRNA (PMID 38834875)
- [CYP1A1 protein affects the susceptibility to the compound] which affects the expression of SIAE mRNA (PMID 38834875)
- [CYP1A1 protein affects the susceptibility to the compound] which affects the expression of SIGLEC10 mRNA (PMID 38834875)
- [CYP1A1 protein affects the susceptibility to the compound] which affects the expression of SINHCAF mRNA (PMID 38834875)
- [CYP1A1 protein affects the susceptibility to the compound] which affects the expression of SIPA1 mRNA (PMID 38834875)
- [CYP1A1 protein affects the susceptibility to the compound] which affects the expression of SIRPA mRNA (PMID 38834875)
- [CYP1A1 protein affects the susceptibility to the compound] which affects the expression of SIVA1 mRNA (PMID 38834875)
- [CYP1A1 protein affects the susceptibility to the compound] which affects the expression of SIX2 mRNA (PMID 38834875)
- [CYP1A1 protein affects the susceptibility to the compound] which affects the expression of SIX3 mRNA (PMID 38834875)
- [CYP1A1 protein affects the susceptibility to the compound] which affects the expression of SIX5 mRNA (PMID 38834875)
- [CYP1A1 protein affects the susceptibility to the compound] which affects the expression of SKIC3 mRNA (PMID 38834875)
- [CYP1A1 protein affects the susceptibility to the compound] which affects the expression of SKIL mRNA (PMID 38834875)
- [CYP1A1 protein affects the susceptibility to the compound] which affects the expression of SLAIN2 mRNA (PMID 38834875)
- [CYP1A1 protein affects the susceptibility to the compound] which affects the expression of SLC12A2 mRNA (PMID 38834875)
- [CYP1A1 protein affects the susceptibility to the compound] which affects the expression of SLC12A7 mRNA (PMID 38834875)
- [CYP1A1 protein affects the susceptibility to the compound] which affects the expression of SLC16A11 mRNA (PMID 38834875)
- [CYP1A1 protein affects the susceptibility to the compound] which affects the expression of SLC16A6 mRNA (PMID 38834875)
- [CYP1A1 protein affects the susceptibility to the compound] which affects the expression of SLC19A1 mRNA (PMID 38834875)
- [CYP1A1 protein affects the susceptibility to the compound] which affects the expression of SLC1A4 mRNA (PMID 38834875)
- [CYP1A1 protein affects the susceptibility to the compound] which affects the expression of SLC20A2 mRNA (PMID 38834875)
- [CYP1A1 protein affects the susceptibility to the compound] which affects the expression of SLC25A16 mRNA (PMID 38834875)
- [CYP1A1 protein affects the susceptibility to the compound] which affects the expression of SLC25A28 mRNA (PMID 38834875)
- [CYP1A1 protein affects the susceptibility to the compound] which affects the expression of SLC25A34 mRNA (PMID 38834875)
- [CYP1A1 protein affects the susceptibility to the compound] which affects the expression of SLC25A37 mRNA (PMID 38834875)
- [CYP1A1 protein affects the susceptibility to the compound] which affects the expression of SLC26A2 mRNA (PMID 38834875)
- [CYP1A1 protein affects the susceptibility to the compound] which affects the expression of SLC27A1 mRNA (PMID 38834875)
- [CYP1A1 protein affects the susceptibility to the compound] which affects the expression of SLC2A1 mRNA (PMID 38834875)
- [CYP1A1 protein affects the susceptibility to the compound] which affects the expression of SLC2A2 mRNA (PMID 38834875)
- [CYP1A1 protein affects the susceptibility to the compound] which affects the expression of SLC2A4 mRNA (PMID 38834875)
- [CYP1A1 protein affects the susceptibility to the compound] which affects the expression of SLC2A6 mRNA (PMID 38834875)
- [CYP1A1 protein affects the susceptibility to the compound] which affects the expression of SLC30A3 mRNA (PMID 38834875)
- [CYP1A1 protein affects the susceptibility to the compound] which affects the expression of SLC35G2 mRNA (PMID 38834875)
- [CYP1A1 protein affects the susceptibility to the compound] which affects the expression of SLC39A6 mRNA (PMID 38834875)
- [CYP1A1 protein affects the susceptibility to the compound] which affects the expression of SLC43A2 mRNA (PMID 38834875)
- [CYP1A1 protein affects the susceptibility to the compound] which affects the expression of SLC44A2 mRNA (PMID 38834875)
- [CYP1A1 protein affects the susceptibility to the compound] which affects the expression of SLCO4A1 mRNA (PMID 38834875)
- [CYP1A1 protein affects the susceptibility to the compound] which affects the expression of SLF2 mRNA (PMID 38834875)
- [CYP1A1 protein affects the susceptibility to the compound] which affects the expression of SLFN11 mRNA (PMID 38834875)
- [CYP1A1 protein affects the susceptibility to the compound] which affects the expression of SLK mRNA (PMID 38834875)
- [CYP1A1 protein affects the susceptibility to the compound] which affects the expression of SLMAP mRNA (PMID 38834875)
- [CYP1A1 protein affects the susceptibility to the compound] which affects the expression of SLTM mRNA (PMID 38834875)
- [CYP1A1 protein affects the susceptibility to the compound] which affects the expression of SMAD5 mRNA (PMID 38834875)
- [CYP1A1 protein affects the susceptibility to the compound] which affects the expression of SMAD7 mRNA (PMID 38834875)
- [CYP1A1 protein affects the susceptibility to the compound] which affects the expression of SMARCA1 mRNA (PMID 38834875)
- [CYP1A1 protein affects the susceptibility to the compound] which affects the expression of SMARCA5 mRNA (PMID 38834875)
- [CYP1A1 protein affects the susceptibility to the compound] which affects the expression of SMARCC1 mRNA (PMID 38834875)
- [CYP1A1 protein affects the susceptibility to the compound] which affects the expression of SMARCD1 mRNA (PMID 38834875)
- [CYP1A1 protein affects the susceptibility to the compound] which affects the expression of SMC1A mRNA (PMID 38834875)
- [CYP1A1 protein affects the susceptibility to the compound] which affects the expression of SMC2 mRNA (PMID 38834875)
- [CYP1A1 protein affects the susceptibility to the compound] which affects the expression of SMC3 mRNA (PMID 38834875)
- [CYP1A1 protein affects the susceptibility to the compound] which affects the expression of SMC5 mRNA (PMID 38834875)
- [CYP1A1 protein affects the susceptibility to the compound] which affects the expression of SMCR8 mRNA (PMID 38834875)
- [CYP1A1 protein affects the susceptibility to the compound] which affects the expression of SMG1 mRNA (PMID 38834875)
- [CYP1A1 protein affects the susceptibility to the compound] which affects the expression of SMIM11 mRNA (PMID 38834875)
- [CYP1A1 protein affects the susceptibility to the compound] which affects the expression of SMNDC1 mRNA (PMID 38834875)
- [CYP1A1 protein affects the susceptibility to the compound] which affects the expression of SMS mRNA (PMID 38834875)
- [CYP1A1 protein affects the susceptibility to the compound] which affects the expression of SMURF2 mRNA (PMID 38834875)
- [CYP1A1 protein affects the susceptibility to the compound] which affects the expression of SNAPC1 mRNA (PMID 38834875)
- [CYP1A1 protein affects the susceptibility to the compound] which affects the expression of SNAPIN mRNA (PMID 38834875)
- [CYP1A1 protein affects the susceptibility to the compound] which affects the expression of SNORA61 mRNA (PMID 38834875)
- [CYP1A1 protein affects the susceptibility to the compound] which affects the expression of SNRNP25 mRNA (PMID 38834875)
- [CYP1A1 protein affects the susceptibility to the compound] which affects the expression of SNRPB2 mRNA (PMID 38834875)
- [CYP1A1 protein affects the susceptibility to the compound] which affects the expression of SNTB2 mRNA (PMID 38834875)
- [CYP1A1 protein affects the susceptibility to the compound] which affects the expression of SNW1 mRNA (PMID 38834875)
- [CYP1A1 protein affects the susceptibility to the compound] which affects the expression of SNX16 mRNA (PMID 38834875)
- [CYP1A1 protein affects the susceptibility to the compound] which affects the expression of SNX24 mRNA (PMID 38834875)
- [CYP1A1 protein affects the susceptibility to the compound] which affects the expression of SNX25 mRNA (PMID 38834875)
- [CYP1A1 protein affects the susceptibility to the compound] which affects the expression of SNX9 mRNA (PMID 38834875)
- [CYP1A1 protein affects the susceptibility to the compound] which affects the expression of SOS1 mRNA (PMID 38834875)
- [CYP1A1 protein affects the susceptibility to the compound] which affects the expression of SOX4 mRNA (PMID 38834875)
- [CYP1A1 protein affects the susceptibility to the compound] which affects the expression of SP3 mRNA (PMID 38834875)
- [CYP1A1 protein affects the susceptibility to the compound] which affects the expression of SPAG9 mRNA (PMID 38834875)
- [CYP1A1 protein affects the susceptibility to the compound] which affects the expression of SPATA2L mRNA (PMID 38834875)
- [CYP1A1 protein affects the susceptibility to the compound] which affects the expression of SPDL1 mRNA (PMID 38834875)
- [CYP1A1 protein affects the susceptibility to the compound] which affects the expression of SPECC1L mRNA (PMID 38834875)
- [CYP1A1 protein affects the susceptibility to the compound] which affects the expression of SPEN mRNA (PMID 38834875)
- [CYP1A1 protein affects the susceptibility to the compound] which affects the expression of SPIDR mRNA (PMID 38834875)
- [CYP1A1 protein affects the susceptibility to the compound] which affects the expression of SPINT2 mRNA (PMID 38834875)
- [CYP1A1 protein affects the susceptibility to the compound] which affects the expression of SPOCK2 mRNA (PMID 38834875)
- [CYP1A1 protein affects the susceptibility to the compound] which affects the expression of SPOPL mRNA (PMID 38834875)
- [CYP1A1 protein affects the susceptibility to the compound] which affects the expression of SPSB2 mRNA (PMID 38834875)
- [CYP1A1 protein affects the susceptibility to the compound] which affects the expression of SPSB4 mRNA (PMID 38834875)
- [CYP1A1 protein affects the susceptibility to the compound] which affects the expression of SPTBN2 mRNA (PMID 38834875)
- [CYP1A1 protein affects the susceptibility to the compound] which affects the expression of SPTBN4 mRNA (PMID 38834875)
- [CYP1A1 protein affects the susceptibility to the compound] which affects the expression of SPTY2D1 mRNA (PMID 38834875)
- [CYP1A1 protein affects the susceptibility to the compound] which affects the expression of SRFBP1 mRNA (PMID 38834875)
- [CYP1A1 protein affects the susceptibility to the compound] which affects the expression of SRGAP2 mRNA (PMID 38834875)
- [CYP1A1 protein affects the susceptibility to the compound] which affects the expression of SRP54 mRNA (PMID 38834875)
- [CYP1A1 protein affects the susceptibility to the compound] which affects the expression of SRPK1 mRNA (PMID 38834875)
- [CYP1A1 protein affects the susceptibility to the compound] which affects the expression of SRRM1 mRNA (PMID 38834875)
- [CYP1A1 protein affects the susceptibility to the compound] which affects the expression of SSB mRNA (PMID 38834875)
- [CYP1A1 protein affects the susceptibility to the compound] which affects the expression of SSBP2 mRNA (PMID 38834875)
- [CYP1A1 protein affects the susceptibility to the compound] which affects the expression of SSH2 mRNA (PMID 38834875)
- [CYP1A1 protein affects the susceptibility to the compound] which affects the expression of SSX2IP mRNA (PMID 38834875)
- [CYP1A1 protein affects the susceptibility to the compound] which affects the expression of ST14 mRNA (PMID 38834875)
- [CYP1A1 protein affects the susceptibility to the compound] which affects the expression of ST3GAL5 mRNA (PMID 38834875)
- [CYP1A1 protein affects the susceptibility to the compound] which affects the expression of STAG2 mRNA (PMID 38834875)
- [CYP1A1 protein affects the susceptibility to the compound] which affects the expression of STAM2 mRNA (PMID 38834875)
- [CYP1A1 protein affects the susceptibility to the compound] which affects the expression of STAT1 mRNA (PMID 38834875)
- [CYP1A1 protein affects the susceptibility to the compound] which affects the expression of STK10 mRNA (PMID 38834875)
- [CYP1A1 protein affects the susceptibility to the compound] which affects the expression of STK17B mRNA (PMID 38834875)
- [CYP1A1 protein affects the susceptibility to the compound] which affects the expression of STK25 mRNA (PMID 38834875)
- [CYP1A1 protein affects the susceptibility to the compound] which affects the expression of STK38L mRNA (PMID 38834875)
- [CYP1A1 protein affects the susceptibility to the compound] which affects the expression of STOX2 mRNA (PMID 38834875)
- [CYP1A1 protein affects the susceptibility to the compound] which affects the expression of STRA6 mRNA (PMID 38834875)
- [CYP1A1 protein affects the susceptibility to the compound] which affects the expression of STRN3 mRNA (PMID 38834875)
- [CYP1A1 protein affects the susceptibility to the compound] which affects the expression of STX3 mRNA (PMID 38834875)
- [CYP1A1 protein affects the susceptibility to the compound] which affects the expression of STXBP5 mRNA (PMID 38834875)
- [CYP1A1 protein affects the susceptibility to the compound] which affects the expression of SUDS3 mRNA (PMID 38834875)
- [CYP1A1 protein affects the susceptibility to the compound] which affects the expression of SULF1 mRNA (PMID 38834875)
- [CYP1A1 protein affects the susceptibility to the compound] which affects the expression of SULF2 mRNA (PMID 38834875)
- [CYP1A1 protein affects the susceptibility to the compound] which affects the expression of SULT1A1 mRNA (PMID 38834875)
- [CYP1A1 protein affects the susceptibility to the compound] which affects the expression of SUPT16H mRNA (PMID 38834875)
- [CYP1A1 protein affects the susceptibility to the compound] which affects the expression of SURF1 mRNA (PMID 38834875)
- [CYP1A1 protein affects the susceptibility to the compound] which affects the expression of SUSD4 mRNA (PMID 38834875)
- [CYP1A1 protein affects the susceptibility to the compound] which affects the expression of SUZ12 mRNA (PMID 38834875)
- [CYP1A1 protein affects the susceptibility to the compound] which affects the expression of SVOP mRNA (PMID 38834875)
- [CYP1A1 protein affects the susceptibility to the compound] which affects the expression of SWAP70 mRNA (PMID 38834875)
- [CYP1A1 protein affects the susceptibility to the compound] which affects the expression of SYCE2 mRNA (PMID 38834875)
- [CYP1A1 protein affects the susceptibility to the compound] which affects the expression of SYN1 mRNA (PMID 38834875)
- [CYP1A1 protein affects the susceptibility to the compound] which affects the expression of SYNCRIP mRNA (PMID 38834875)
- [CYP1A1 protein affects the susceptibility to the compound] which affects the expression of SYNE3 mRNA (PMID 38834875)
- [CYP1A1 protein affects the susceptibility to the compound] which affects the expression of SYNGR2 mRNA (PMID 38834875)

Compound: Aflatoxin B1 (MeSH D016604)
